Relations of Homo sapiens MIR4505 in Comparative Toxicogenomics Database, through Pathway Commons

MIR4505 is affected by 17beta-estradiol [PMID 30328349].